Increase, Cytosolic calcium leads to Increase, Cell injury/death
Key event relationship 2766, AOP-Wiki
Upstream event: Increase, Cytosolic calcium
Downstream event: Increase, Cell injury/death

Part of:
- Uncoupling of oxidative phosphorylation leading to growth inhibition via increased cytosolic calcium (AOP 265)